Phosphatidylethanolamine biosynthesis in Azotobacter vinelandii

Class: Phospholipid metabolism

Sub-pathway: phosphatidylethanolamine from CDP-diacylglycerol
Step 2 of 2: Phosphatidylserine decarboxylase proenzyme, gene psd, UniProt Q44558, EC 4.1.1.65
  a 1,2-diacyl-sn-glycero-3-phospho-L-serine + H(+) = a 1,2-diacyl-sn-glycero-3-phosphoethanolamine + CO2 [RHEA:20828]
  Cofactors: pyruvate
